ZBTB14
Organism: Homo sapiens
Identifier: O43829
Protein name: Zinc finger and BTB domain-containing protein 14

Regulation collected from pathway and interaction resources:
NACC1 (Nucleus accumbens-associated protein 1) activates ZBTB14 [Lit-BM-17, SIGNOR; PMID 19121354]
ZBTB14 (Zinc finger and BTB domain-containing protein 14) activates ZBTB14 [SIGNOR; PMID 10080939]
Binding partners, no direction known: AP1M1 [HuRI, IntAct; PMID 25416956, 32296183]; BYSL [HuRI, IntAct; PMID 25416956, 32296183]; CBX8 [HuRI, IntAct; PMID 25416956, 32296183]; CEP19 [HuRI, IntAct; PMID 25416956, 32296183]; EPM2AIP1 [HuRI, IntAct; PMID 25416956, 32296183]; MAD2L1BP [HuRI, IntAct; PMID 25416956, 32296183]; NAA10 [HuRI, IntAct; PMID 25416956, 32296183]; PNKP [HuRI, IntAct; PMID 25416956, 32296183]; SNRPB2 [HuRI, IntAct; PMID 25416956, 32296183]

Intercellular roles and location: intracellular